testosterone + reduced [NADPH--hemoprotein reductase] + O2 = 2-hydroxytestosterone + oxidized [NADPH--hemoprotein reductase] + H2O + H(+)
Rhea reaction RHEA:46300

Left side:
- testosterone: CHEBI:17347; formula C19H28O2, charge 0; SMILES C[C@]12CC[C@H]3[C@@H](CCC4=CC(=O)CC[C@@]43C)[C@@H]1CC[C@@H]2O
- reduced [NADPH--hemoprotein reductase]: GENERIC:11964; reactive part FMNH2 (CHEBI:57618)
- O2 [dioxygen]: CHEBI:15379; formula O2, charge 0; SMILES O=O
Right side:
- 2-hydroxytestosterone: CHEBI:86013; formula C19H28O3, charge 0; SMILES C[C@]12CC[C@H]3[C@@H](CCC4=CC(=O)C(O)C[C@@]43C)[C@@H]1CC[C@@H]2O
- oxidized [NADPH--hemoprotein reductase]: GENERIC:11965; reactive part FMN (CHEBI:58210)
- H2O [water]: CHEBI:15377; formula H2O, charge 0; SMILES O
- H(+) [hydron]: CHEBI:15378; formula H, charge 1; SMILES [H+]
Reaction SMILES (left to right): [H][C@@]12CCC3=CC(=O)CC[C@]3(C)[C@@]1([H])CC[C@]1(C)[C@@H](O)CC[C@@]21[H].CC1=C(C)C=C2C(=C1)NC1=C(NC(=O)NC1=O)N2C[C@H](O)[C@H](O)[C@H](O)COP(=O)([O-])[O-].O=O>>[H][C@@]12CCC3=CC(=O)C(O)C[C@]3(C)[C@@]1([H])CC[C@]1(C)[C@@H](O)CC[C@@]21[H].CC1=C(C)C=C2C(=C1)/N=C1/C(=O)[N-]C(=O)N=C1N2C[C@H](O)[C@H](O)[C@H](O)COP(=O)([O-])[O-].[H]O[H].[H+]
Status: approved, chemically balanced.
General form of 1 reaction(s):
- testosterone + reduced [NADPH--hemoprotein reductase] + O2 = 2beta-hydroxytestosterone + oxidized [NADPH--hemoprotein reductase] + H2O + H(+) (RHEA:53264)

Enzymes curated in Swiss-Prot (2 proteins, 2 organisms):
- Homo sapiens (Human): CYP46A1, Cholesterol 24-hydroxylase (Q9Y6A2; physiological direction left-to-right; experimental; PMID:14640697)
- Mus musculus (Mouse): Cyp46a1, Cholesterol 24-hydroxylase (Q9WVK8; physiological direction left-to-right; by similarity)

Literature: PMID:14640697
